PNLIPRP2 (Pancreatic lipase-related protein 2, D7EZN2), Sus scrofa

Lipid metabolism enzyme curated in SwissLipids (SLP:000001433). Curated reactions: 3.

1. H2O + 1,2,3-tributanoylglycerol => H+ + dibutanoylglycerol + butyrate (RHEA:40476)
2. H2O + 1,2,3-trioctanoylglycerol => dioctanoylglycerol + octanoate + H+ (RHEA:47865)
3. 1,2,3-tri-(9Z-octadecenoyl)-glycerol + H2O => (9Z)-octadecenoate + di-(9Z)-octadecenoylglycerol + H+ (RHEA:38576)